piperophos
Mus musculus, Comparative Toxicogenomics Database, MeSH C077545

Interactions in context:
- piperophos binds to and results in increased activity of NR1I2 protein (PMID 21115097)
- piperophos metabolite binds to and results in increased activity of NR1I2 protein (PMID 21115097)
